Regulatory module: Module M46: sodium ion transport
Species: Bacillus subtilis subsp. subtilis str. 168
Database: Abasy Atlas
Enriched processes: sodium ion transport (GO:0006814, q = 4.6e-02); positive regulation of transcription, DNA-templated (GO:0045893, q = 4.1e-02)
Method: natural decomposition of the regulatory network into locally independent modules

Genes:
- gutA
- gutB: sorbitol dehydrogenase
- gutR: transcription activator GutR
- ydjE: sugar kinase YdjE
